MNXR119117: reaction in the MetaNetX namespace

Reaction: S-adenosyl-L-homocysteine + H(+) + lactenocin = S-adenosyl-L-methionine + demethyllactenocin
Mass and charge balanced.
EC numbers: 2.1.1

The same reaction in each source database:
- MetaCyc RXN-15070: S-adenosyl-L-methionine + demethyllactenocin => lactenocin + S-adenosyl-L-homocysteine + H+
- Rhea 75411: demethyllactenocin + S-adenosyl-L-methionine = lactenocin + S-adenosyl-L-homocysteine + H(+)
- ModelSEED rxn44927: S-Adenosyl-L-methionine + Demethyllactenocin = S-Adenosyl-homocysteine + H+ + lactenocin
